Complex: KCNQ4 homotetramer
Species: Homo sapiens
Database: CORUM
Description: Kv7.4 Is a stable tetramer in solution (PMID: 17329207).
Functions: voltage-gated potassium channel activity; regulation of monoatomic ion transmembrane transport; potassium ion transmembrane transport
Drugs: 4-AP(4-aminopyridine, fampridine) is able to relax NA (noradrenaline)-preconstricted rat mesenteric arteries by enhancing the activity of Kv7.4 and BKCa channels and attenuating NA-mediated signalling (PMID: 29156097).
Purification: x-ray crystallography
Reference: PMID 17329207

Subunits (1):
- KCNQ4 (potassium voltage-gated channel subfamily Q member 4): Potassium voltage-gated channel subfamily KQT member 4; 4 copies
